MNXR144324: fructose-bisphosphate aldolase

Reaction: aldehydo-D-ribose 5-phosphate (MNXM1363911) + 4 H(+) (MNXM1) + dihydroxyacetone phosphate (MNXM77) = D-glycero-D-altro-octulose-1,8-bisphosphate (MNXM155041)
Mass and charge balanced.
Compounds:
- aldehydo-D-ribose 5-phosphate (MNXM1363911; chebi:58273), C5H9O8P, charge -2, SMILES O=C[C@H](O)[C@H](O)[C@H](O)COP(=O)([O-])[O-]
- H(+) (MNXM1; mnx:PROTON), H, charge 1, SMILES [H+]
- dihydroxyacetone phosphate (MNXM77; chebi:57642), C3H5O6P, charge -2, SMILES O=C(CO)COP(=O)([O-])[O-]
- D-glycero-D-altro-octulose-1,8-bisphosphate (MNXM155041; chebi:77854), C8H18O14P2, charge 0, SMILES O=C(COP(=O)(O)O)[C@@H](O)[C@H](O)[C@H](O)[C@H](O)[C@@H](O)COP(=O)(O)O
EC numbers: 4.1.2.13 (fructose-bisphosphate aldolase)

The same reaction in each source database:
- SABIO-RK 10495: D-Glycero-D-altro-octulose 1,8-bisphosphate = Glycerone phosphate + D-Ribose 5-phosphate
